gamma-D-glutamyl-meso-diaminopimelate peptidase
EC 3.4.19.11
Class: Hydrolases > Acting on peptide bonds (peptidases) > Omega peptidases
Also called: endopeptidase I; gamma-D-glutamyldiaminopimelate endopeptidase; gamma-D-glutamyl-L-meso-diaminopimelate peptidoglycan hydrolase; gamma-glutamyl-L-meso-diaminopimelyl endopeptidase; gamma-D-glutamyl-meso-diaminopimelate endopeptidase; gamma-D-glutamyl-meso-diaminopimelic peptidoglycan hydrolase; gamma-D-glutamyl-meso-diaminopimelic endopeptidase; gamma-D-glutamyl-meso-D-aminopimelic endopeptidase

Reaction
- Hydrolysis of gamma-D-glutamyl bonds to the L-terminus (position 7) of meso-diaminopimelic acid (meso-A2pm) in 7-(L-Ala-gamma-D-Glu)-meso-A2pm and 7-(L-Ala-gamma-D-Glu)-7-(D-Ala)-meso-A2pm. It is required that the D-terminal amino and carboxy groups of meso-A2pm are unsubstituted

Comment
- A 45-kDa metallopeptidase from Bacillus sphaericus, the substrates being components of the bacterial spore wall. A member of peptidase family M14 (carboxypeptidase A family). Endopeptidase II has similar activity, but differs in cellular location, molecular mass and catalytic mechanism [3]

Orthologs
- g-D-glutamyl-meso-diaminopimelate peptidase (yqgT, K01308)

History
- EC 3.4.19.11 created 1996

References
- Arminjon F et al. Specificity profiles of the membrane-bound gamma-D-glutamyl-(L)meso-diaminopimelateendopeptidase and LD-carboxypeptidase from Bacillus sphaericus 9602. Eur J Biochem 73:557-65 (1977) PMID:849747
- Garnier M et al. Purification and partial characterization of the extracellular gamma-D-glutamyl-(L)meso-diaminopimelate endopeptidase I, from Bacillus sphaericus NCTC 9602. Eur J Biochem 148:539-43 (1985) PMID:3922755
- Hourdou ML et al. Characterization of the sporulation-related gamma-D-glutamyl-(L)meso-diaminopimelic-acid-hydrolysing peptidase I of Bacillus sphaericus NCTC 9602 as a member of the metallo(zinc) carboxypeptidase A family. Modular design of the protein. Biochem J 292 ( Pt 2):563-70 (1993) PMID:8503890
